Purine nucleotide biosynthesis in Aliivibrio fischeri (strain ATCC 700601 / ES114) (Vibrio fischeri)

Class: Purine metabolism

Regulator: HTH-type transcriptional repressor PurR, gene purR (VF_1572), UniProt Q5E4H9
  Function: Is the main repressor of the genes involved in the de novo synthesis of purine nucleotides, regulating purB, purC, purEK, purF, purHD, purL, purMN and guaBA expression. PurR is allosterically activated to bind its cognate DNA by binding the purine corepressors, hypoxanthine or guanine, thereby effecting transcription repression.
